GLP2R: pathway-derived functional interactions
Reactome functional interaction network. Organism: Homo sapiens.

GLP2R is acted on by [catalysis, same complex, shared input] GNAS, GNB1, GNG2.
GLP2R is acted on by [catalysis, shared input] ADORA2B.
GLP2R is functionally linked, without direction, to [same complex, shared input] GCG.